glycosylated lysosomal membrane protein
KEGG ortholog K28024
Symbol: GLMP

Functional classification:
KEGG Orthology (KO) > Brite Hierarchies > Protein families: genetic information processing > Membrane trafficking
Membrane trafficking > Endosome - Lysosome transport > Others > Lysosomal membrane proteins

Genes in model organisms:
Homo sapiens (human): GLMP
Mus musculus (house mouse): Glmp
Rattus norvegicus (rat): Glmp
Danio rerio (zebrafish): glmp

Cross-references:
TC: 2.A.1.53.3

References:
Massa Lopez D et al. The lysosomal transporter MFSD1 is essential for liver homeostasis and critically depends on its accessory subunit GLMP. Elife 8:50025 (2019) PMID:31661432
